VIPR2: pathway-derived functional interactions
Reactome functional interaction network. Organism: Homo sapiens.

VIPR2 is acted on by [catalysis, same complex, shared input] GNAS, GNB1, GNG2.
VIPR2 is acted on by [catalysis, shared input] ADORA2B.
VIPR2 is functionally linked, without direction, to [same complex, shared input] VIP.